Organism: Homo sapiens

Regulation collected from pathway and interaction resources:
AR (Androgen receptor) regulates transcription of [this gene product] [HTRIdb; PMID 20610535]
FOXP3 (Forkhead box protein P3) regulates transcription of [this gene product] [HTRIdb; PMID 20554955]
Small molecules without a cited paper, each acts on [this gene product]: 3902, 60198 [CancerDrugsDB]

Intercellular roles and location: intracellular

Target: CCDC148
Identifier: Q8NFR7
Protein name: Coiled-coil domain-containing protein 148